Ortholog: linear gramicidin synthase LgrC
KEGG ortholog K28602
Symbol: lgrC

Functional classification
* KEGG Orthology (KO) > Brite Hierarchies > Protein families: metabolism > Polyketide biosynthesis proteins
* Polyketide biosynthesis proteins > Nonribosomal peptide synthetase (NRPS) > Linear NRPS > Linear gramicidin synthetase

Cross-references
* COG: COG1020

References
* Kessler N et al. The linear pentadecapeptide gramicidin is assembled by four multimodular nonribosomal peptide synthetases that comprise 16 modules with 56 catalytic  domains. J Biol Chem 279:7413-9 (2004) doi:10.1074/jbc.M309658200
